Text mining of the figure suggests these Homo sapiens genes: TLR4, SMAD3, SMAD2, FOXO1

Caption: Ligand stimulation of diverse classes of fibrogenic receptors (top) converge upon GIV either via direct interaction (solid arrow) or via unknown mechanism (interrupted arrow) to enhance PI3K-Akt signaling (1) and activate trimeric Gαi (2). GIV-dependent activation of Akt elicits several non-transcriptional responses (3) that lead into activation of HSCs. The GIV-PI3K-Akt pathway also modulates two distinct transcriptional programs-- (i) Potentiation of the profibrotic TGFβ-SMAD pathway by increasing phosphorylation of SMAD2/3 (4) and its translocation into the nucleus (5), and thereby, enhancing proliferation and transcription of collagen and α-SMA (6); (ii) Inhibition of the transcription factor Foxo1 by phosphorylation (7) and by triggering its translocation outside the nucleus (8), thereby antagonizing the anti-fibrotic program (9) that Foxo1 maintains in physiology. Activation of Gi by GIV's GEF function (2) inhibits the production of cAMP (10), a major anti-fibrotic pathway in HSCs by virtue of its ability to inhibit HSC migration and proliferation (11). The cAMP-PKA pathway is also known to inhibit fibrosis at a transcriptional level by phosphorylating CREB (12) which translocates to the nucleus and inhibits transcription of collagen and α-SMA (13). Pro-fibrogenic pathways = blue; Anti-fibrogenic = red.
Paper: GIV/Girdin is a central hub for pro-fibrogenic signalling networks during liver fibrosis. Inmaculada Lopez-Sanchez, et al. Nat Commun. 2014;5:4451-4451. PMC4107319, F8
Pathway figure: GIV/Girdin is a central hub for pro-fibrogenic signalling networks during liver fibrosis
